Organism: Homo sapiens

Regulation collected from pathway and interaction resources:
CRK (Adapter molecule crk) activates [this gene product] [Adhesome, BioGRID, HPRD, NetPath, SPIKE, Wang; PMID 10592173, 20697350, 8879209, 9162067, 9295052, 9366405, 9497377]
AURKA (Aurora kinase A) activates [this gene product] [PhosphoSite, REACH, RLIMS-P, SIGNOR, Sparser, iPTMnet; PMID 16184168, 19539609, 19937461, 20825672, 23539442, 25817040]
CRKL (Crk-like protein) activates [this gene product] [Adhesome, HPRD, NetPath, SPIKE, Wang; PMID 10592173, 9020138, 9162067, 9405482, 9498705, 9820532]
PTK2 (Focal adhesion kinase 1) acts on [this gene product] [Adhesome, HPRD, Lit-BM-17, PhosphoPoint, SPIKE, Wang; PMID 10455189, 10592173, 8668148, 8879209, 9497377, 9233773]
ABL1 (Tyrosine-protein kinase ABL1) activates [this gene product] [Adhesome, HPRD, PhosphoPoint, SPIKE, SignaLink3, Wang; PMID 8668148, 8879209, 20841568, 23331499]
PTPN11 (Tyrosine-protein phosphatase non-receptor type 11) inhibits [this gene product] [Adhesome, HPRD, SIGNOR; PMID 8879209, 19275884]
AXL (Tyrosine-protein kinase receptor UFO) activates [this gene product] [SIGNOR; PMID 32681075]
CSNK1D (Casein kinase I isoform delta) acts on [this gene product] [PhosphoSite; PMID 29191835]
FYN (Tyrosine-protein kinase Fyn) acts on [this gene product] [Adhesome, HPRD, PhosphoPoint; PMID 9360983]
LCK (Tyrosine-protein kinase Lck) acts on [this gene product] [HPRD, PhosphoPoint; PMID 8879209]
LYN (Tyrosine-protein kinase Lyn) activates [this gene product] [Adhesome, HPRD, NetPath, PhosphoPoint, SPIKE, Wang; PMID 9020138]
PPP2CA (Serine/threonine-protein phosphatase 2A catalytic subunit alpha isoform) inhibits [this gene product] [Adhesome, Wang; PMID 16352661]
PTK2B (Protein-tyrosine kinase 2-beta) acts on [this gene product] [Adhesome, HPRD, NetPath, PhosphoPoint; PMID 9020138]
PTPN12 (Tyrosine-protein phosphatase non-receptor type 12) inhibits [this gene product] [Adhesome, HPRD, Wang; PMID 9748319]
Signalling regulators without a cited paper, each activates [this gene product]: CYREN, LITAF, TGFB1 [Wang]
AR (Androgen receptor) regulates transcription of [this gene product] [HTRIdb, ReMap, RegNetwork, TRED, DoRothEA confidence B; PMID 20610535]
FOXC1 (Forkhead box protein C1) induces transcription of [this gene product] [ExTRI, NTNU.Curated; PMID 22911555]
FOXP3 (Forkhead box protein P3) regulates transcription of [this gene product] [HTRIdb; PMID 20554955]
HIF1A (Hypoxia-inducible factor 1-alpha) induces transcription of [this gene product] [ExTRI, GEREDB, NTNU.Curated; PMID 20442290]
PAX5 (Paired box protein Pax-5) induces transcription of [this gene product] [ExTRI, NTNU.Curated, ReMap, DoRothEA confidence D; PMID 21552207]
hsa-miR-145 targets the mRNA of [this gene product] [miRTarBase; PMID 22869051, 23355420, 24384875]
hsa-miR-18a-5p targets the mRNA of [this gene product] [miRTarBase; PMID 22308110]
Phosphorylation at Ser296 by AURKA [PhosphoSite, REACH, RLIMS-P, SIGNOR, Sparser; PMID 16184168, 19539609, 19937461, 20825672, 23539442, 25817040]
Phosphorylation at Ser780 by CSNK1D [PhosphoSite]
Phosphorylation at Thr804 by CSNK1D [PhosphoSite]
Binding partners, no direction known: BANP [HuRI, IntAct; PMID 21516116, 25416956]; BCAR1 [Adhesome, HPRD, Wang; PMID 10502414, 8668148, 9020138, 9366405]; BCAR3 [Adhesome, HINT, HPRD, IntAct, Wang; PMID 12517963, 33961781, 25416956]; FZR1 [BioGRID, HINT; PMID 23539442, 15144564]; ID2 [HPRD, Lit-BM-17; PMID 10502414]; ITCH [DOMINO, HPRD, Lit-BM-17, SPIKE; PMID 15051726]; NAB2 [HuRI, IntAct; PMID 21516116, 25416956]; [this gene product] [HINT, HPRD, Lit-BM-17, NetPath; PMID 10502414, 8668148, 11782456, 11827972, 9820532, 9020138, 9497377]; PRAM1 [HuRI, IntAct; PMID 32296183]; PXN [Adhesome, HPRD; PMID 10455189]; RAPGEF1 [Adhesome, HPRD, NetPath, SPIKE, Wang; PMID 9497377, 9498705]; SMAD1 [HPRD, Lit-BM-17, SPIKE; PMID 11118211, 15231748]; SMAD3 [HINT, HPRD, Lit-BM-17; PMID 11118211, 15051726, 15144564, 22609948]; TRIP6 [Adhesome, HINT, HPRD, InnateDB, Lit-BM-17, Wang; PMID 11782456, 16624523]; ZYX [Adhesome, HPRD, Wang; PMID 11782456]

Intercellular roles and location: intracellular, intracellular intercellular related, matrix adhesion, plasma membrane
NetPath pathways: B cell receptor (BCR); Epidermal growth factor receptor (EGFR); T Cell Receptor (TCR)
SignaLink pathways: Receptor tyrosine kinase

Target: NEDD9
Identifier: Q14511
Protein name: Enhancer of filamentation 1